THF regulon
Clostridium cellulolyticum H10, RegPrecise 3

Biological process: Folate metabolism
Effector: Tetrahydrofolate
Regulator family: RF01831
Regulog: THF - Clostridiaceae
Regulator type: RNA regulatory element
Size: 1 genes in 1 operons
Method: comparative genomics reconstruction; positions are relative to the first gene's start codon

Regulated operons:
Operon folT
  Element: GCAGAGTAGATTTTT... at -198 (score 97.9)
  folT (Ccel_1395): Substrate-specific component FolT of folate ECF transporter
